Regulon: NrdR regulon
Species: Thermotoga lettingae TMO
Database: RegPrecise 3
Biological process: Deoxyribonucleotide biosynthesis
Effector: Deoxyribonucleotides
Regulator family: NrdR
Regulator locus tag: Tlet_0520
Regulog: NrdR - Thermotogales
Regulator type: Transcription factor
Regulation mode: repressor
Size: 3 genes in 2 operons
Method: comparative genomics reconstruction; positions are relative to the first gene's start codon

Regulated operons:
Operon nrdJ
  Sites: ACACAATATATAGTGT at -75 (score 5.4); ATACAACTTGTAGTAT at -45 (score 4.7)
  nrdJ (Tlet_0333): B12-dependent ribonucleotide reductase (EC 1.17.4.1)
Operon nrdD-nrdX
  Sites: ATCCTATATATTGTAT at -58 (score 4.8); ATACTATATATAGTAT at -28 (score 5.3)
  nrdD (Tlet_0432): Anaerobic ribonucleoside-triphosphate reductase (EC 1.17.4.2)
  nrdX (Tlet_0433): Anaerobic ribonucleoside-triphosphate reductase-activating protein
